Organism: Salmo salar (Atlantic salmon)

Member: E3 ubiquitin-protein ligase RBX1, gene rbx1, UniProt Q8QG64, EC 2.3.2.27, 2.3.2.32
  S-ubiquitinyl-[E2 ubiquitin-conjugating enzyme]-L-cysteine + [acceptor protein]-L-lysine = [E2 ubiquitin-conjugating enzyme]-L-cysteine + N(6)-ubiquitinyl-[acceptor protein]-L-lysine.
  S-[NEDD8-protein]-yl-[E2 NEDD8-conjugating enzyme]-L-cysteine + [cullin]-L-lysine = [E2 NEDD8-conjugating enzyme]-L-cysteine + N(6)-[NEDD8-protein]-yl-[cullin]-L-lysine.
  Location: Cytoplasm. Nucleus
  Evidence for the pathway: by similarity

Pathway: protein neddylation (protein modification) in Salmo salar (Atlantic salmon).
